Tasor (MGI:MGI:1921694)
Organism: Mus musculus
Type: Gene Ontology causal activity model

Annotated activities:
- Tasor acts occurs in cellular_component; part of biological_process [GO_REF:0000015]